C-type lectin domain family 4 member A
KEGG ortholog K10057
Symbol: CLEC4A, CD367

## Functional classification
- KEGG Orthology (KO) > Brite Hierarchies > Protein families: signaling and cellular processes > Pattern recognition receptors
- KEGG Orthology (KO) > Brite Hierarchies > Protein families: signaling and cellular processes > CD molecules
- KEGG Orthology (KO) > Brite Hierarchies > Protein families: signaling and cellular processes > Lectins
- Pattern recognition receptors > Membrane-bound pattern recognition receptors > C-type lectin receptors
- CD molecules > Proteins
- Lectins > C-Type lectins > Asialoglycoprotein and DC receptors

## Genes in model organisms
- Homo sapiens (human): CLEC4A
- Mus musculus (house mouse): Clec4a2, Clec4a1, Clec4a4, Clec4a3
- Rattus norvegicus (rat): Clec4a2, Clec4a1, Clec4a3, Clec4a

## References
- Bates EE et al. APCs express DCIR, a novel C-type lectin surface receptor containing an immunoreceptor tyrosine-based inhibitory motif. J Immunol 163:1973-83 (1999)
